Phosphatidylglycerophosphate (1-(9Z)-octadecenoyl,2-hexadecanoyl, 18:1(9Z)/16:0) (cpd30498) in ModelSEED biochemistry

Formed in:
- H2O [inside] + ATP [inside] + Phosphatidylglycerophosphate (1-(9Z)-octadecenoyl,2-hexadecanoyl, 18:1(9Z)/16:0) [inside] => ADP [inside] + Phosphate [inside] + H+ [inside] + Phosphatidylglycerophosphate (1-(9Z)-octadecenoyl,2-hexadecanoyl, 18:1(9Z)/16:0) [outside] (rxn34445)
- Glycerol-3-phosphate + CDP-1-(11Z)-octadecenoyl,2-hexadecanoyl-sn-glycerol <=> CMP + Phosphatidylglycerophosphate (1-(9Z)-octadecenoyl,2-hexadecanoyl, 18:1(9Z)/16:0) (rxn35179)
Consumed in:
- H2O + Phosphatidylglycerophosphate (1-(9Z)-octadecenoyl,2-hexadecanoyl, 18:1(9Z)/16:0) <=> Phosphate + 2 H+ + Phosphatidylglycerol (1-(9Z)-octadecenoyl,2-hexadecanoyl, 18:1(9Z)/16:0) (rxn35175)